Source: MetaCyc pathway diagram

Processes:
1. kaempferol + SAM => SAH + kaempferide + H+
   catalysed by: flavonoid 4'-O-methyltransferase (inhibited by mercuriphenyl acetate, iodoacetamide); flavonol 7/4'-methyltransferase
2. UDP-α-D-glucose + kaempferide => UDP + kaempferide 3-O-glucoside
   catalysed by: flavonoid 3-O-glucosyltransferase (needs or is activated by Mg2+) (inhibited by N-ethylmaleimide, mercuriphenyl acetate, p-chloromercuribenzoate, Cu2+, Zn2+); flavonoid 3-O-glucosyltransferase (needs or is activated by Mg2+) (inhibited by mercuriphenyl acetate, p-chloromercuribenzoate, N-ethylmaleimide, Zn2+, Cu2+)
3. kaempferide 3-O-glucoside + UDP-β-L-rhamnose => H+ + UDP + kaempferide 3-O-β-D-glucopyranosyl -(1->2)-O-α-L-rhamnoside
4. kaempferide 3-O-β-D-glucopyranosyl -(1->2)-O-α-L-rhamnoside + UDP-α-D-glucose => H+ + UDP + kaempferide triglycoside

Pathway name: kaempferide triglycoside biosynthesis

Identifier: PWY-7166
